Type: protein
Organism: Homo sapiens

Targets:
[this protein] up-regulates the quantity of L-cysteine zwitterion (small molecule) by chemical modification. PMID 19961860
[this protein] up-regulates the quantity of L-selenocysteine zwitterion (small molecule) by chemical modification. PMID 19961860
[this protein] up-regulates the quantity of hydrosulfide (small molecule) by chemical modification. PMID 19961860
[this protein] up-regulates the quantity of pyruvate (small molecule) by chemical modification. PMID 19961860
[this protein] down-regulates the quantity of L-cystathionine dizwitterion (small molecule) by chemical modification. PMID 19961860
[this protein] down-regulates the quantity of L-cysteine zwitterion (small molecule) by chemical modification. PMID 19961860
[this protein] down-regulates the quantity of L-homocysteine zwitterion (small molecule) by chemical modification. PMID 19961860
[this protein] down-regulates the quantity of L-selenocystathionine zwitterion (small molecule) by chemical modification. PMID 19961860

Regulator: CTH
Identifier: P32929
Protein name: Cystathionine gamma-lyase